# Cubn, cubilin (intrinsic factor-cobalamin receptor) (Mus musculus)

Lipid-related gene in the LIPID MAPS Proteome Database (LMP006483). Gene ID 65969. UniProt Q9JLB4.

Synonyms: AA408369; AL022750; D2Wsu88e
Map Location: 2 A1 2 9.86 cM
Function: Cotransporter which plays a role in lipoprotein, vitamin and iron metabolism, by facilitating their uptake. Binds to ALB, MB, Kappa and lambda-light chains, TF, hemoglobin, GC, SCGB1A1, APOA1, high density lipoprotein, and the GIF-cobalamin complex. The binding of all ligands requires calcium. Serves as important transporter in several absorptive epithelia, including intestine, renal proximal tubules and embryonic yolk sac. Interaction with LRP2 mediates its trafficking throughout vesicles and facilitates the uptake of specific ligands like GC, hemoglobin, ALB, TF and SCGB1A1. Interaction with AMN controls its trafficking to the plasma membrane and facilitates endocytosis of ligands. May play an important role in the development of the peri-implantation embryo through internalization of APOA1 and cholesterol. Binds to LGALS3 at the maternal-fetal interface. {ECO:0000269 PubMed:10766831, ECO:0000269 PubMed:11278724, ECO:0000269 PubMed:11856751, ECO:0000269 PubMed:15342463}.
Ptm: N-glycosylated. {ECO:0000269 PubMed:11856751, ECO:0000269 PubMed:19349973}.
Ptm: The precursor is cleaved by a trans-Golgi proteinase furin. The result is a propeptide cleaved off (By similarity). {ECO:0000250}.
Similarity: Contains 27 CUB domains. {ECO:0000255 PROSITE- ProRule:PRU00059}.
Similarity: Contains 7 EGF-like domains. {ECO:0000255 PROSITE- ProRule:PRU00076}.
Subcellular Location: Endosome membrane {ECO:0000250}; Peripheral membrane protein {ECO:0000250}. Lysosome membrane {ECO:0000250}; Peripheral membrane protein {ECO:0000250}. Note=Colocalizes with AMN and LRP2 in the endocytotic apparatus of epithelial cells. {ECO:0000250}.
Subunit: Interacts with LRP2 in a dual-receptor complex in a calcium-dependent manner (By similarity). Component of the cubam complex composed of CUBN and AMN. The cubam complex can oligomerize and form cubam trimers. Found in a complex with PID1/PCLI1, LRP1 and CUBNI (By similarity). Interacts with LRP1 and PID1/PCLI1 (By similarity). {ECO:0000250}.
Tissue Specificity: Expressed in kidney, thymus, ileum, placenta, small intestine and yolk sac. In kidney expressed on the apical brush border surface of proximal tubular cells, in particular in endosomes and recycling membranes vesicles, so-called dense apical tubules, which carry internalized receptors back to the cell surface. Expressed in fetal membranes of yolk sac, placenta of pregnant females. {ECO:0000269 PubMed:10766831, ECO:0000269 PubMed:11856751}.
KEGG pathways: Vitamin digestion and absorption
Reactome pathways: HDL-mediated lipid transport; Vitamin D (calciferol) metabolism
GO function: calcium ion binding (IEA); cobalamin binding (IEA); receptor activity (TAS)
GO process: cholesterol metabolic process (IEA); lipoprotein transport (IDA); receptor-mediated endocytosis (IMP)
GO component: apical part of cell (IDA); apical plasma membrane (IDA); brush border (IDA); coated pit (IDA); cytoplasm (IDA); endocytic vesicle (IDA); endoplasmic reticulum (IDA); endosome (IDA); extracellular vesicular exosome (IEA); Golgi apparatus (IDA); lysosome (IEA)
Domains: CUB domain; Cubilin; EGF domain, merozoite surface protein 1-like; EGF-like calcium-binding domain; EGF-like calcium-binding, conserved site; EGF-like, conserved site; EGF-type aspartate/asparagine hydroxylation site; Epidermal growth factor-like domain